Organism: Mus musculus
Source: iPTMnet
Note: the organism is that of the substrates

Substrates (phosphorylation sites) (1):
- Stat4 (signal transducer and activator of transcription 4): S722 (SIGNOR); PMID 10961885

Enzyme: Map2k6
